Autophagic machinery
Regulation of autophagy by amino acids and MTOR-dependent signal transduction. Alfred J. Meijer, et al. Amino Acids. 2015;47:2037-2063. PMC4580722, Fig. 1

Overview of the autophagic machinery. (Macro)autophagy starts with the nucleation of an isolation membrane, named the phagophore, which surrounds a fraction of the cytoplasm destined for degradation. Upon induction of autophagy, e.g., in starvation, the ULK1 complex localizes to a specialized domain of the ER called the omegasome. This privileged site for the biogenesis of the phagophore forms a cradle where the autophagosomal membrane elongates and acts as a template for the spherical form of the autophagosome. Downstream the ULK1 complex is the PIK3C3 complex, which produces phosphatidylinositol 3-phosphate (PI(3)P) to allow the recruitment of the PI(3)P-binding proteins WIPI1/2 and ZFYVE1/DFCP1. Both contribute to the expansion and the closure of the autophagosome together with the ATG12–ATG5-ATG16L complex and the LC3-phosphatidylethanolamine (LC3-PE) conjugate. Whereas ATG12–ATG5-ATG16L only transiently associates with the autophagosomal membrane, LC3–PE constitutes a specific marker of the autophagosome as it remains associated with the autophagosomal inner membrane. The newly formed autophagosome receives input from the endocytic pathway and ultimately fuses with a lysosome, allowing the degradation of autophagic substrates by lysosomal hydrolases. Fusion of the autophagosome with the lysosome requires the small Rab GTPases (such as Rab7, 8B and 24) and the transmembrane lysosomal protein LAMP2. The products of autophagic degradation, such as amino acids, are recycled to the cytosol where they exert a negative feedback on autophagy initiation. In addition to amino acids, autophagy is also controlled by upstream signaling pathways governed by insulin/growth factors, reactive oxygen species (ROS) and the energy status (through AMPK). Most of these factors regulate the two initiation complexes, ULK1 and PIK3C3. As a master regulator of autophagy, MTORC1 integrates multiple of these upstream signals and controls the activity of the ULK1 complex

Possible Homo sapiens genes, matched automatically to the figure's text: ULK1, ATG101, ATG13, PIK3C3, AMBRA1, ATG14, PIK3R4, WIPI1, WIPI2, RAB24, LAMP2
